trehalose biosynthesis I

Organism: Saccharomyces cerevisiae S288C
Source: YeastCyc 27.5

Steps:
1. UDP-α-D-glucose + D-glucopyranose 6-phosphate => H+ + UDP + α,α-trehalose 6-phosphate (EC 2.4.1.15; TREHALOSE6PSYN-RXN)
   enzyme: alpha,alpha-trehalose-phosphate synthase, encoded by TPS1 (YBR126C)
2. α,α-trehalose 6-phosphate + H2O => α,α-trehalose + phosphate (EC 3.1.3.12; TREHALOSEPHOSPHA-RXN)
   enzyme: trehalose-6-phosphate phosphatase, encoded by TPS2 (YDR074W); cofactors: Mg2+; inhibited by fluoride, β-D-fructofuranose 6-phosphate, EDTA; Km α,α-trehalose 6-phosphate 200 µM; evidence: experimental, PMID 8444170, 8404904. Note: When D-glucopyranose 6-phosphate was used as a substrate it showed less than 1% of the activity with α,α-trehalose 6-phosphate. β-D-fructofuranose 6-phosphate caused 20-30% inhibition of activity [PMID 8404904]. The enzyme was Mg2+-dependent [PMID 2546763].

Genes (4): TPS1, TPS2, TSL1, TPS3

Identifier: TRESYN-PWY
Synonyms: trehalose biosynthesis
Pathway class: Trehalose Biosynthesis
Evidence: computational, experimental
References: PMID 11152943

Summary:
In Saccharomyces cerevisiae, trehalose is a major reserve carbohydrate that has been shown to stabilize proteins during heat shock and to suppress the aggregation of denatured proteins [PMID 9660948]. Trehalose has also been shown to be important for surviving osmotic, ethanol, and oxidative stresses [PMID 11483159]. Trehalose biosynthesis also influences glycolysis because trehalose-6-phosphate inhibits hexokinases, which restricts the influx of sugars into glycolysis during a switch to fermentative metabolism [PMID 8809751]. Trehalose biosynthesis is a two step process in which glucose 6-phosphate plus UDP-glucose is converted to alpha,alpha-trehalose 6-phosphate by trehalose-6-phosphate synthase (TPS), and then alpha,alpha-trehalose 6-phosphate and water are converted to trehalose and phosphate by trehalose-6-phosphate phosphatase (TPP) [PMID 11152943]. In S. cerevisiae, both of these steps occur in a single alpha,alpha-trehalose-phosphate synthase complex which is composed of four protein subunits, Tps1p [PMID 1425702], Tps2p [PMID 8444170], Tsl1p [PMID 8404905], and Tps3p [PMID 9837904]. Tps1p contains the TPS catalytic activity, Tps2p contains the TPP activity, and Tps3p and Tsl1p are regulatory proteins with partially overlapping functions [PMID 9837904]. Deletion of TPS1 results in loss of both TPS activity and trehalose biosynthesis while deletion of TPS2 results in loss of TPP activity. Deletion of either TSL1 or TPS3 result in mild effects, but deletion of both TSL1 and TSL3 results in significant reductions in TPS and TPP activities as well as reduced trehalose biosynthesis [PMID 9837904].
